Candidate Homo sapiens genes, from OCR of the figure and alias matching: ICE1, ICE2, DAD1

Caption: JA-mediated cold and freezing stress responses in plants. Under control conditions, JAZ1 and JAZ4 interact with ICE1 and ICE2 to inhibit the ICE–CBF signaling pathway. Under low-temperature conditions, bioactive JA–Ile and ICE–CBF pathways are activated, and the expressions of cold-regulated genes are induced to improve plant cold tolerance. CBF, C repeat binding factor; ICE, INDUCER OF CBF EXPRESSION; Ile, isoleucine; JA, jasmonic acid; JAZ, JASMONATE ZIM DOMAIN PROTEIN.
Paper: The Crosstalks Between Jasmonic Acid and Other Plant Hormone Signaling Highlight the Involvement of Jasmonic Acid as a Core Component in Plant Response to Biotic and Abiotic Stresses. Jing Yang, et al. Front Plant Sci. 2019;10:1349. PMC6813250, Figure 3
Pathway figure: JA-mediated cold and freezing stress responses in plants
